Organism: Homo sapiens

Regulation collected from pathway and interaction resources:
ERBB2 (Receptor tyrosine-protein kinase erbB-2) acts on [this gene product] [HPRD, PhosphoPoint; PMID 10851066, 11067847, 9705354]
AR (Androgen receptor) activates [this gene product] [SPIKE; PMID 3878148]
AR (Androgen receptor) induces transcription of [this gene product] [DoRothEA-A, HTRIdb, IntAct, RegNetwork, TRED, DoRothEA confidence A; PMID 20610535]
MYC (Myc proto-oncogene protein) induces transcription of [this gene product] [DoRothEA-A, HTRI, HTRIdb, RegNetwork, TRED, DoRothEA confidence A; PMID 12695333]
Binding partners, no direction known: [this gene product] [HINT, HPRD, IntAct, Lit-BM-17; PMID 10639192, 12525165, 18083097, 24657436, 38341922, 8407898, 9584847, 9804805]

Intercellular roles and location: cell surface, ecm, extracellular, intracellular, plasma membrane, plasma membrane transmembrane, secreted, transmembrane, transmembrane predicted

Target: ACP3
Identifier: P15309
Protein name: Prostatic acid phosphatase